Candidate Homo sapiens genes, from OCR of the figure and alias matching: NR1I2, TP53, CDKN1A, RXRB, CYP3A4, RXRA, RXRG

Caption: A schematic representation of the proposed PXR–p53 protein–protein interaction and its effects on the PXR-mediated xenobiotic responses and the p53 proapoptotic signaling pathway. A. Exogenous xenobiotics can act as agonists of pregnane X receptor (PXR). PXR forms a heterodimer with the retinoid X receptor (RXR), binds to the PXR response element (PXRE) within the promoters of its target genes, and activates the expression of drug-metabolizing enzymes, such as CYP3A4, to induce the xenobiotic responses. B. Cellular stresses can induce DNA damage, resulting in the activation of the tumor suppressor p53. Once activated, p53 binds to the p53 response element (p53RE) within the promoters of its target genes to induce the expression of genes involved in cell cycle arrest, such as CDKN1A, or proapoptotic genes that are involved in apoptosis to induce cell death. The protein–protein interaction of PXR and p53 is mutually repressive: p53 physically binds to PXR and reduces CYP3A4 expression by decreasing the binding of PXR to the PXRE within the CYP3A4 gene promoter, whereas PXR reduces p53-mediated transcription activity by physically binding to p53 and decreasing the binding of p53 to p53RE within p53 target genes
Paper: PXR interaction with p53: a meeting of two masters. D Robbins, et al. Cell Death Dis. 2016 May;7(5):e2218. PMC4917660, Figure 1
Pathway figure: A schematic representation of the proposed PXR–p53 protein–protein interaction and its effects on the PXR-mediated xenobiotic responses and the p53 proapoptotic signaling pathway
